EC 3.2.1.23: beta-galactosidase (BRENDA) (part 9 of 15)
Reaction: beta-D-galactopyranosyl-(1-4)-beta-D-galactopyranosyl-(1-6)-beta-D-galactopyranosyl-(1-3)-beta-D-galactopyranose + 3 H2O = 4 beta-D-galactopyranose

Chantarangsee, M.; Tanthanuch, W.; Fujimura, T.; Fry, S.C.; Ketudat Cairns, J. Molecular characterization of ?-galactosidases from germinating rice (Oryza sativa) (2007), Plant Sci., 173, 118-134.
Organisms: Oryza sativa
Protein: Os03g0165400 (Q10RB4) (precursor; two isozymes OsBGal1 and OsBGal2)
Substrates and products: 2-nitrophenyl beta-D-galactopyranoside + H2O => 2-nitrophenol + beta-D-galactose; 4-nitrophenyl beta-D-fucopyranoside + H2O -> 4-nitrophenol + beta-D-fucose; 4-nitrophenyl beta-D-galactopyranoside + H2O => 4-nitrophenol + beta-D-galactose; the OsBGal1 isozyme releases significant amounts of galactose from 1,3-, 1,4-, and 1,6-beta-linked galactose di- and trisaccharides, with beta-1,3-galactobiose and beta-1,3-galactotriose appearing to be hydrolyzed the fastest, no activity of isozyme OsBGal1 with lactose, as well as with 4-nitrophenyl-beta-D-glucopyranoside, 4-nitrophenyl-beta-D-mannoside, 4-nitrophenyl-beta-D-arabinoside, and 4-nitrophenyl-beta-D-xyloside
Activators (+): EDTA (40% activation at 10 mM of recombinant isozyme OsGal1)
Inhibitors (-): Cu2+ (complete inhibition at 10 mM of recombinant isozyme OsGal1); D-galactose (10% inhibition at 5 mM of recombinant isozyme OsGal1); D-gluconolactone (40% inhibition at 10 mM of recombinant isozyme OsGal1); delta-galactonolactone (62% inhibition at 10 mM of recombinant isozyme OsGal1); Fe3+ (complete inhibition at 1 mM of recombinant isozyme OsGal1); Hg2+ (complete inhibition at 1 mM of recombinant isozyme OsGal1); IPTG (38% inhibition at 10 mM of recombinant isozyme OsGal1); lactose (15% inhibition at 5 mM of recombinant isozyme OsGal1); Mg2+ (27% inhibition at 10 mM of recombinant isozyme OsGal1)
KM: 0.032 mM for 4-nitrophenyl-beta-D-galactopyranoside (pH 3.5, 60°C, recombinant isozyme OsGal1)
Specific activity: 0.012 µmol/min/mg (recombinant isozyme BGal1 in Escherichia coli, substrate 4-nitrophenyl-beta-D-galactopyranoside); 0.04 µmol/min/mg (recombinant isozyme BGal2 in Escherichia coli, substrate 2-nitrophenyl-beta-D-galactopyranoside); 0.058 µmol/min/mg (recombinant isozyme BGal1 in Escherichia coli, substrate 2-nitrophenyl-beta-D-galactopyranoside); 0.083 µmol/min/mg (recombinant isozyme BGal2 in Escherichia coli, substrate 4-nitrophenyl-beta-D-galactopyranoside)
Source tissue: internode; leaf; developmental distribution of isozyme expression in rice tissues, overview; panicle; seed (germinating rice, enzyme location in the embryo, aleurone layer and surrounding tissues, and in the radicle and shoot after germination); shoot
Subunits: x * 97000, isozyme OsGal1, SDS-PAGE
Molecular weight: 97000 Da (x * 97000, isozyme OsGal1, SDS-PAGE)
pH optimum: 3-3.5 (recombinnat isozyme OsGal1)
pH range: 2.5-5 (inactivation at pH 2.5, half-maximal activity at pH 4.5-5.0, recombinant isozyme OsGal1)
Temperature optimum: 50-60 °C (recombinant isozyme OsGal1)
Thermal stability: 60 °C (10 min, purified recombinant isozyme OsGal1, rapid inactivation above)
Cloning: isozymes OsBGal1 and OsBGal2, DNA and amino acid sequence determination and anaylsis, phylogenetic tree, functional expression of soluble isozymes in Escherichia coli, expression of isozyme OsBGal1 thioredoxin fusion protein
Purification: recombinant OsBGal1 thioredoxin fusion protein 23fold from Escherichia coli by nickel affinity and anion exchange chromatography
Names used: cf. EC 3.2.1.145

Nakagawa, T.; Ikehata, R.; Myoda, T.; Miyaji, T.; Tomizuka, N. Overexpression and functional analysis of cold-active beta-galactosidase from Arthrobacter psychrolactophilus strain F2 (2007), Protein Expr. Purif., 54, 295-299.
Organisms: Arthrobacter psychrolactophilus, Arthrobacter psychrolactophilus F2
Protein: bglA (Q08KN3) (cold-active beta-galactosidase, gene bglA) [Arthrobacter psychrolactophilus, Arthrobacter psychrolactophilus F2]
Natural substrates and products: lactose + H2O -> D-glucose + D-galactose (the enzyme is involved in lactose degradation in milk) [Arthrobacter psychrolactophilus, Arthrobacter psychrolactophilus F2]
Substrates and products: 2-nitrophenyl beta-D-galactopyranoside + H2O -> 2-nitrophenol + beta-D-galactose [Arthrobacter psychrolactophilus, Arthrobacter psychrolactophilus F2]; 4-nitrophenyl beta-D-galactopyranoside + H2O -> 4-nitrophenol + beta-D-galactose [Arthrobacter psychrolactophilus, Arthrobacter psychrolactophilus F2]; lactose + H2O -> D-glucose + D-galactose [Arthrobacter psychrolactophilus, Arthrobacter psychrolactophilus F2]; no activity with other nitrophenyl derivatives, the cold-active enzyme also shows transglycosylation activity forming trisaccharides from acceptor lactose, overview [Arthrobacter psychrolactophilus, Arthrobacter psychrolactophilus F2]
KM: 2.7 mM for 2-nitrophenyl-beta-D-galactopyranoside (pH 8.0, 10°C, recombinant enzyme) [Arthrobacter psychrolactophilus]; 42.1 mM for lactose (pH 8.0, 10°C, recombinant enzyme) [Arthrobacter psychrolactophilus]
kcat: 3.02 s-1 for lactose (pH 8.0, 10°C, recombinant enzyme) [Arthrobacter psychrolactophilus]; 12.7 s-1 for 2-nitrophenyl-beta-D-galactopyranoside (pH 8.0, 10°C, recombinant enzyme) [Arthrobacter psychrolactophilus]
Specific activity: 20.4 µmol/min/mg (purified recombinant His-tagged enzyme) [Arthrobacter psychrolactophilus]
pH optimum: 8 [Arthrobacter psychrolactophilus]
pH range: pH activity profile of the recombinant enzyme, overview [Arthrobacter psychrolactophilus]; 7-9 (over 80% of maximal activity within this range) [Arthrobacter psychrolactophilus]
Temperature optimum: 10 °C [Arthrobacter psychrolactophilus]
Temperature range: temperature activity profile of the recombinant enzyme, overview [Arthrobacter psychrolactophilus]; 10 °C (high activity at 0°C) [Arthrobacter psychrolactophilus]
pH stability: pH stability profile of the recombinant enzyme, overview [Arthrobacter psychrolactophilus]; 6-10 (purified recombinant enzyme, stable) [Arthrobacter psychrolactophilus]
Thermal stability: temperature stability profile of the recombinant enzyme, overview [Arthrobacter psychrolactophilus]; 30 °C (60 min, purified recombinant enzyme, stable up to) [Arthrobacter psychrolactophilus]; 50 °C (5 min, rapid inactivation, purified recombinant enzyme) [Arthrobacter psychrolactophilus]
Cloning: gene bglA, overexpression of His-tagged cold-active beta-galactosidase in Escherichia coli strain DH5alpha [Arthrobacter psychrolactophilus]
Purification: recombinant His-tagged cold-active enzyme 47.4fold from Escherichia coli by nickel affinity chromatography [Arthrobacter psychrolactophilus]
Names used: BglAp [Arthrobacter psychrolactophilus]; cold-active beta-galactosidase [Arthrobacter psychrolactophilus]; the enzyme belongs to the glycosyl hydrolase family 2 [Arthrobacter psychrolactophilus]

Nichols, E.R.; Gavina, J.M.; McLeod, R.G.; Craig, D.B. Single molecule assays of beta-galactosidase from two wild-type strains of E. coli: effects of protease inhibitors on microheterogeneity and different relative activities with differing substrates (2007), Protein J., 26, 95-105.
Organisms: Escherichia coli
Protein: strains ATCC 8677 and ATCC 35321
Substrates and products: 2-nitrophenyl beta-D-galactopyranoside + H2O -> 2-nitrophenol + beta-D-galactose; 7-O-beta-D-galactosylresorufin + H2O -> resorufin + beta-D-galactose; 9H-(1,3-dichloro-9,9-dimethylacridin-2-one-7-yl) beta-D-galactopyranoside + H2O -> 9H-(1,3-dichloro-9,9-dimethylacridin-2-one-7-ol) + beta-D-galactose; fluorescein-beta-D-digalactopyranoside + H2O -> fluorescein + beta-D-galactose
Metals and ions: Mg2+ (activates)
Specific activity: beta-galactosidase from strains 8677 and 35321 demonstrate that the relative activities of the enzyme for the different substrates differ between the strains, assay method optimizationusing different substrates, overview
pH optimum: 7.3 (assay at)

Pilipenko, O.S.; Atyaksheva, L.F.; Poltorak, O.M.; Chukhrai, E.S. Dissociation and catalytic activity of oligomer forms of beta-galactosidases (2007), Russ. J. Phys. Chem. A, 81, 990-994.
Organisms: Bos taurus, Escherichia coli, Kluyveromyces marxianus, Penicillium canescens, Penicillium canescens F-178
Substrates and products: 2-nitrophenyl beta-D-galactopyranoside + H2O -> 2-nitrophenol + beta-D-galactose [Escherichia coli, Bos taurus, Kluyveromyces marxianus, Penicillium canescens, Penicillium canescens F-178]
KM: kinetics [Escherichia coli, Bos taurus, Kluyveromyces marxianus, Penicillium canescens]; 0.093 mM for 2-nitrophenyl-beta-D-galactopyranoside (tetrameric enzyme, 25°C) [Escherichia coli]; 1 mM for 2-nitrophenyl-beta-D-galactopyranoside (dimeric enzyme, 25°C) [Kluyveromyces marxianus]; 1 mM for 2-nitrophenyl-beta-D-galactopyranoside (tetrameric enzyme, 25°C) [Penicillium canescens]; 2.5 mM for 2-nitrophenyl-beta-D-galactopyranoside (25°C) [Bos taurus]
kcat: 0.01-0.08 s-1 for 2-nitrophenyl-beta-D-galactopyranoside (25°C) [Bos taurus]; 45.4 s-1 for 2-nitrophenyl-beta-D-galactopyranoside (dimeric enzyme, 25°C) [Kluyveromyces marxianus, Penicillium canescens]; 180 s-1 for 2-nitrophenyl-beta-D-galactopyranoside (dimeric enzyme, 25°C) [Escherichia coli]; 400 s-1 for 2-nitrophenyl-beta-D-galactopyranoside (tetrameric enzyme, 25°C) [Escherichia coli]
Source tissue: commercial preparation [Escherichia coli, Bos taurus, Kluyveromyces marxianus]; liver (commercial preparation) [Bos taurus]
Subunits: dimer (1 * 90000 + 1 * 12000) [Kluyveromyces marxianus]; dimer (2 * 11000-140000) [Penicillium canescens]; dimer (2 * 116000) [Escherichia coli]; monomer (1 * 41000) [Bos taurus]; other oligomer forms of the enzyme are inactive [Escherichia coli, Kluyveromyces marxianus, Penicillium canescens]; tetramer (4 * 116000) [Escherichia coli]; tetramer (4 * 11000-140000) [Penicillium canescens]
Molecular weight: 12000 Da (1 * 90000 + 1 * 12000) [Kluyveromyces marxianus]; 41000 Da (1 * 41000) [Bos taurus]; 90000 Da (1 * 90000 + 1 * 12000) [Kluyveromyces marxianus]; 116000 Da (4 * 116000) [Escherichia coli]; 116000 Da (2 * 116000) [Escherichia coli]; 203000 Da (dimeric enzyme form) [Kluyveromyces marxianus]; 220000-280000 Da (dimeric enzyme form) [Penicillium canescens]; 232000 Da (dimeric enzyme form) [Escherichia coli]; 440000-560000 Da (tetrameric enzyme form) [Penicillium canescens]; 464000 Da (tetrameric enzyme form) [Escherichia coli]
pH optimum: 4.2-4.5 [Penicillium canescens]; 7-7.5 [Escherichia coli, Bos taurus]; 7.2-7.5 [Kluyveromyces marxianus]
Temperature optimum: 25 °C (assay at) [Escherichia coli, Bos taurus, Kluyveromyces marxianus, Penicillium canescens]
Temperature range: 4-45 °C [Escherichia coli]

Hsu, C.; Yu, R.; Chou, C. Purification and characterization of a sodium-stimulated ?-galactosidasefrom Bifidobacterium longum CCRC 15708 (2006), World J. Microbiol. Biotechnol., 22, 355-361.
Organisms: Bifidobacterium longum, Bifidobacterium longum CCRC 15708
Substrates and products: 2-nitrophenyl beta-D-galactopyranoside + H2O -> 2-nitrophenol + beta-D-galactose [Bifidobacterium longum, Bifidobacterium longum CCRC 15708]
Metals and ions: K+ (10fold activation) [Bifidobacterium longum]; Na+ (10fold activation) [Bifidobacterium longum]
Inhibitors (-): Ca2+ [Bifidobacterium longum]; Co2+ [Bifidobacterium longum]; Cu2+ [Bifidobacterium longum]; D-fructose [Bifidobacterium longum]; Fe2+ [Bifidobacterium longum]; Fe3+ [Bifidobacterium longum]; lactose (competitive) [Bifidobacterium longum]; Mg2+ [Bifidobacterium longum]; Mn2+ [Bifidobacterium longum]; poor inhibition by D-glucose, D-galactose, maltose, or raffinose [Bifidobacterium longum]; Zn2+ [Bifidobacterium longum]
KM: 0.85 mM for 2-nitrophenyl-beta-D-galactopyranoside (pH 7.0, 50°C) [Bifidobacterium longum]
Specific activity: 168.6 µmol/min/mg (purified enzyme) [Bifidobacterium longum]
Molecular weight: 357000 Da (native PAGE) [Bifidobacterium longum]
pH optimum: 7 [Bifidobacterium longum]
Temperature optimum: 50 °C [Bifidobacterium longum]
pH stability: 6.5-7 (purified enzyme, stable) [Bifidobacterium longum]
Thermal stability: 40 °C (10 min, purified enzyme, stable up to) [Bifidobacterium longum]; 60 °C (10 min, purified enzyme, inactivation) [Bifidobacterium longum]
Purification: native enzyme 15.7fold by anion exchange chromatography and gel filtration [Bifidobacterium longum]

Li, Y.; Wang, H.; Lu, L.; Li, Z.; Xu, X.; Xiao, M. Purification and characterization of a novel beta-galactosidase with transglycosylation activity from Bacillus megaterium 2-37-4-1 (2008), Appl. Biochem. Biotechnol., 158, 192-199.
Organisms: Priestia megaterium, Priestia megaterium 2-37-4-1
Protein: A3FFK4 (A3FFK4: expression in Escherichia coli) [Priestia megaterium, Priestia megaterium 2-37-4-1]
Substrates and products: 2-nitrophenyl beta-D-galactoside + H2O -> 2-nitrophenol + D-galactose [Priestia megaterium, Priestia megaterium 2-37-4-1]; 4-nitrophenyl beta-D-galactoside + H2O -> 4-nitrophenol + D-galactose (89% of the activity with 2-nitrophenyl-beta-D-galactoside) [Priestia megaterium, Priestia megaterium 2-37-4-1]; lactose + H2O -> D-glucose + D-galactose [Priestia megaterium]; lactose + H2O -> D-galactose + D-glucose [Priestia megaterium]; highest activity for o-nitrophenyl-beta-D-galactoside and 89% activity using p-nitrophenyl-beta-D-galactopyranoside as the substrate, no activity for p-nitrophenyl-alpha-D-galactoside, o-nitrophenyl-alpha-D-galactoside, o-nitrophenyl-alpha-D-glucoside, o-nitrophenyl-beta-D-glucoside, p-nitrophenyl-N-acetyl-beta-D-galactosaminide, p-nitrophenyl-N-acetyl-alpha-D-galactosaminide [Priestia megaterium, Priestia megaterium 2-37-4-1]; wide acceptor specificity for transglycosylation reactions capable of the synthesis of important galactosyl compounds such as alkyl glycoside, beta-galactosidase prefers fructose, glucose, sorbitose, sucrose, cellobiose, sorbitol, mannitol, and alkyl alcohol as acceptor than other saccharides [Priestia megaterium, Priestia megaterium 2-37-4-1]; enzyme additionally has transglycosylation activity with a series of acceptors, including pentose, hexose, hydroxyl, and alkyl alcohol using 2-nitrophenyl-beta-D-galactoside as a donor [Priestia megaterium, Priestia megaterium 2-37-4-1]; o-nitrophenyl-beta-D-galactoside + H2O -> o-nitrophenol + beta-D-galactose [Priestia megaterium]; p-nitrophenyl-beta-D-galactopyranoside + H2O -> p-nitrophenol + beta-D-galactose [Priestia megaterium]
KM: 9.5 mM for o-nitrophenyl-beta-D-galactoside [Priestia megaterium]; 9.5 mM for 2-nitrophenyl-beta-D-galactoside (50°C) [Priestia megaterium]; 12.6 mM for lactose [Priestia megaterium]; 12.6 mM for lactose (50°C) [Priestia megaterium]
Specific activity: 59.9 µmol/min/mg [Priestia megaterium]
Subunits: monomer (1* 120000 SDS-PAGE) [Priestia megaterium]; monomer (1 * 118000, calculated, 1 * 120000, SDS-PAGE) [Priestia megaterium]
Molecular weight: 118000 Da (1 * 118000, calculated, 1 * 120000, SDS-PAGE) [Priestia megaterium]; 120000 Da (PAGE) [Priestia megaterium]; 120000 Da (SDS-PAGE and native PAGE, enzyme is purified about 10.2fold by a five-step procedure) [Priestia megaterium]
pH optimum: 7.5-8 [Priestia megaterium]; 7.5-8 (at 55°C by assaying the enzymatic activity at pH values ranging from 3.0 to 10.0) [Priestia megaterium]
pH range: 6-9 (below 40°C) [Priestia megaterium]
Temperature optimum: 55 °C [Priestia megaterium]; 55 °C (by incubating the enzyme with o-nitrophenyl-beta-D-galactoside for 10 min at temperatures ranging from 0°C to 70°C) [Priestia megaterium]
pH stability: 6-9 [Priestia megaterium]; 6-9 (by incubating the enzyme in the presence of different pH buffers at 4°C for 24 h) [Priestia megaterium]
Thermal stability: favorable thermostability within a broad range of pHs (6.09.0), its activity decreases below 10% for 15 min at 60°C without substrate protection [Priestia megaterium]; 40 °C (60 min, 40% loss of activity) [Priestia megaterium]; 50 °C (60 min, 50% loss of activity) [Priestia megaterium]
Storage: 4°C, pH 6.0-9.0, stable for 24 h [Priestia megaterium]
Cloning: cloned in pET15b vector, overexpression in Escherichia coli BL21 (DE3) pLysS [Priestia megaterium]; expression in Escherichia coli [Priestia megaterium]
Purification: ammonium sulfate precipitation, followed by desalting, and sequentially applied to a DEAE Sepharose Fast Flow column, a Gigapite K-100 S column and a para-aminophenyl-1-thio-beta-D-galactopyranoside (APTG) affinity chromatography column [Priestia megaterium]
Application: nutrition (wide acceptor specificity for transglycosylation reactions capable of the synthesis of important galactosyl compounds such as alkyl glycoside. The enzyme may be a novel tool for enzymatic synthesis with applications in the food, healthcare, and pharmaceutical industries) [Priestia megaterium]
Names used: beta-galactosidase [Priestia megaterium]; BgaBM [Priestia megaterium]

Putrins, M.; Ilves, H.; Kivisaar, M.; Horak, R. ColRS two-component system prevents lysis of subpopulation of glucose-grown Pseudomonas putida (2008), Environ. Microbiol., 10, 2886-2893.
Organisms: Pseudomonas putida
Specific activity: beta-galactosidase activity is barely detectable in supernatants of wild-type and oprB1-deficient strains, the supernatant of glucose-grown colR-deficient strain contains 4% of total beta-galactosidase activity of the cell suspension.; Membrane permeability of colRoprB1 double mutant is similar to that of the wild-type regardless of the presence of phenol in the growth medium.; The oprB1 single mutant also behaves like the wild type in membrane permeability test.; The presence of phenol in the growth medium of colR mutant increases the proportion of extracellular beta-galactosidase activity up to 15%.; To evaluate membrane permeability, measurement of the activity of an intracellular enzyme beta-galactosidase in nonpermeabilized cells is done. beta-galactosidase is assayed after the bacterial cell membrane is permeabilized with SDS and chloroform. beta-galactosidase activity of untreated cells is compared with that of permeabilized cells. As a source of beta-galactosidase, a plasmid pKTlacZS/C containing the tnpA promoter of the transposon Tn4652 upstream the lacZ gene is used. beta-galactosidase activity in permeabilized glucose-grown cells of all studied genetic backgrounds is about 80 Miller units.; Up to 15% of total beta-galactosidase activity is detectable in colR-deficient cells grown on glucose minimal plates, and about 35% when cells are grown on glucose medium supplemented with 1 mM phenol. The membrane of colR-deficient strain is more permeable and the presence of phenol further increases the leakiness of the membrane of colR mutant.; When cells are assayed without the prior chloroform and SDS treatment, differences between the strains become evident. Only 4% of total beta-galactosidase activity is measurable in nonpermeabilized wild-type cells regardless of the presence of phenol in the growth medium.
Source tissue: cell culture (strain PaW85 (isogenic to fully sequenced KT2440))
Cloning: ColR and oprB1 knockouts are constructed and expressed in Escherichia coli
Names used: beta-galactosidase

O'Connell, S.; Walsh, G. Application relevant studies of fungal beta-galactosidases with potential application in the alleviation of lactose intolerance (2008), Appl. Biochem. Biotechnol., 149, 129-138.
Organisms: Aspergillus carbonarius, Aspergillus carbonarius ATCC 6276
Protein: strain ATCC6276 [Aspergillus carbonarius, Aspergillus carbonarius ATCC 6276]
Substrates and products: 2-nitrophenyl beta-D-galactopyranoside + H2O -> 2-nitrophenol + D-galactose [Aspergillus carbonarius, Aspergillus carbonarius ATCC 6276]; 4-nitrophenyl beta-D-galactopyranoside + H2O -> 4-nitrophenol + beta-D-galactose [Aspergillus carbonarius, Aspergillus carbonarius ATCC 6276]; 4-nitrophenyl beta-D-galactopyranoside + H2O -> 4-nitrophenol + D-galactose [Aspergillus carbonarius, Aspergillus carbonarius ATCC 6276]; lactose + H2O -> D-galactose + D-glucose [Aspergillus carbonarius, Aspergillus carbonarius ATCC 6276]
KM: 0.56 mM for 2-nitrophenyl-beta-D-galactopyranoside (pH 5.5) [Aspergillus carbonarius]; 1.16 mM for 4-nitrophenyl-beta-D-galactopyranoside (pH 5.5) [Aspergillus carbonarius]; 1.6 mM for 4-nitrophenyl-beta-D-galactopyranoside (pH 5.5) [Aspergillus carbonarius]; 2.63 mM for 2-nitrophenyl-beta-D-galactopyranoside (pH 5.5) [Aspergillus carbonarius]; 83 mM for lactose (pH 5.5) [Aspergillus carbonarius]; 309 mM for lactose (pH 5.5) [Aspergillus carbonarius]
kcat: 13 s-1 for lactose (pH 5.5) [Aspergillus carbonarius]; 55 s-1 for lactose (pH 5.5) [Aspergillus carbonarius]; 96 s-1 for 2-nitrophenyl-beta-D-galactopyranoside (pH 5.5) [Aspergillus carbonarius]; 440 s-1 for 2-nitrophenyl-beta-D-galactopyranoside (pH 5.5) [Aspergillus carbonarius]; 15750 s-1 for 4-nitrophenyl-beta-D-galactopyranoside (pH 5.5) [Aspergillus carbonarius]; 74000 s-1 for 4-nitrophenyl-beta-D-galactopyranoside (pH 5.5) [Aspergillus carbonarius]
Specific activity: 5.54 µmol/min/mg (pH 5.5) [Aspergillus carbonarius]; 11.16 µmol/min/mg (pH 5.5) [Aspergillus carbonarius]
Localisation: extracellular [Aspergillus carbonarius]
Subunits: monomer (1 * 110000, SDS-PAGE) [Aspergillus carbonarius]; monomer (1 * 120000, SDS-PAGE) [Aspergillus carbonarius]
Molecular weight: 110000 Da (1 * 110000, SDS-PAGE) [Aspergillus carbonarius]; 120000 Da (1 * 120000, SDS-PAGE) [Aspergillus carbonarius]; 139000 Da (gel filtration) [Aspergillus carbonarius]; 152000 Da (gel filtration) [Aspergillus carbonarius]
Temperature optimum: 55 °C [Aspergillus carbonarius]; 65 °C [Aspergillus carbonarius]
pI: 4.1 [Aspergillus carbonarius]
pH stability: 2 (2 h, presence of pepsin, 70% residual activity) [Aspergillus carbonarius]; 2 (2 h, presence of pepsin, 80% residual activity) [Aspergillus carbonarius]
Application: medicine (enzyme may be suitable for the use as a digestive supplement for the alleviation of lactose intolerance) [Aspergillus carbonarius]; nutrition (enzyme may be suitable for the use as a digestive supplement for the alleviation of lactose intolerance) [Aspergillus carbonarius]
Names used: beta-Gal 1 [Aspergillus carbonarius]; beta-Gal 2 [Aspergillus carbonarius]

Hemavathi, A.B.; Umesh Hebbar, H.; Raghavarao, K.S. Reverse micellar extraction of beta-galactosidase from barley (Hordeum vulgare) (2008), Appl. Biochem. Biotechnol., 151, 522-531.
Organisms: Hordeum vulgare
Protein: P83252
Purification: use of the reverse micellar system of sodium bis(2-ethylhexyl)sulfosuccinate/isooctane from the aqueous extract of barley. The extent of reverse micellar solubilization of proteins increases with an increase in protein concentration of the feed sample. beta-Galactosidase is extracted with an activity recovery of 98.74% and a degree of purification of 7.2fold

Tovar-Castro, L.; Garcia-Garibay, M.; Saucedo-Castaneda, G. Lactase production by solid-state cultivation of Kluyveromyces marxianus CDBBL 278 on an inert support: effect of inoculum, buffer, and nitrogen source (2008), Appl. Biochem. Biotechnol., 151, 610-617.
Organisms: Kluyveromyces marxianus, Kluyveromyces marxianus CDBBL 278
Substrates and products: 2-nitrophenyl beta-D-galactopyranoside + H2O -> 2-nitrophenol + beta-D-galactose (pH 6.3, 3 min, 47°C) [Kluyveromyces marxianus, Kluyveromyces marxianus CDBBL 278]
Specific activity: 0.3346 µmol/min/mg (40% of nitrogen source for yeast is supplemented as urea) [Kluyveromyces marxianus]; 0.6597 µmol/min/mg (nitrogen source for yeast is ammonium sulfate) [Kluyveromyces marxianus]; 1.148 µmol/min/mg (37°C, 3 min, pH 6.6, 20% of nitrogen source for yeast is supplemented as urea) [Kluyveromyces marxianus]
pH optimum: 6.6 (37°C) [Kluyveromyces marxianus]
Temperature optimum: 37 °C (pH 6.6) [Kluyveromyces marxianus]
Application: industry (assimilation of lactose as a by-product of dairy industry) [Kluyveromyces marxianus]
Names used: beta-galactosidase [Kluyveromyces marxianus]; lactase [Kluyveromyces marxianus]

Balestrin, R.C.; Baldo, G.; Vieira, M.B.; Sano, R.; Coelho, J.C.; Giugliani, R.; Matte, U. Transient high-level expression of beta-galactosidase after transfection of fibroblasts from GM1 gangliosidosis patients with plasmid DNA (2008), Braz. J. Med. Biol. Res., 41, 283-288.
Organisms: Homo sapiens
Protein: patients with GM1 gangliosidosis
Source tissue: fibroblast
Variants: transfection of beta-galactosidase gene to fibroblast cells in culture using liposomes. 24 h after transfection, treated cells show a higher specific enzyme activity than untreated cells. Cells maintained in culture for 7 days show values similar to those of untreated patients with GM1 gangliosidosis
Cloning: transfection of fibroblast
Application: medicine (transfection of beta-galactosidase gene to fibroblast cells in culture using liposomes. 24 h after transfection, treated cells show a higher specific enzyme activity than untreated cells. Cells maintained in culture for 7 days show values similar to those of untreated patients with GM1 gangliosidosis)

Martino, S.; Tiribuzi, R.; Tortori, A.; Conti, D.; Visigalli, I.; Lattanzi, A.; Biffi, A.; Gritti, A.; Orlacchio, A. Specific determination of beta-galactocerebrosidase activity via competitive inhibition of beta-galactosidase (2009), Clin. Chem., 55, 541-548.
Organisms: Mus musculus
Protein: twi +/i C57BL6 mice
Substrates and products: 4-methylumbelliferyl-beta-D-galactopyranoside + H2O -> 4-methylumbelliferone + beta-D-galactopyranose (pH 4.0, 30 min, 37°C)
Inhibitors (-): AgNO3 (competitive inhibitor); FeCl3; HgCl2; ZnCl2
Ki: 0.00012 mM for AgNO3
KM: 0.363 mM for 4-methylumbelliferyl-beta-D-galactopyranoside (without inhibitor); 4.94 mM for 4-methylumbelliferyl-beta-D-galactopyranoside (in presence of inhibitor)
Specific activity: 30.3 mU/mg, hematopoetic stem cells; 8.75 mU/mg, neural presursor cells
Localisation: lysosome
Source tissue: hematopoietic stem cell; neural stem cell (precursor cell)
Molecular weight: 120000 Da (subunit C, gel filtration chromatography); 400000 Da (subunit B, gel filtration chromatography); 520000 Da (subunit A, gel filtration chromatography)
Names used: beta-gal; beta-galactosidase

Nichols, E.R.; Craig, D.B. Measurement of the differences in electrophoretic mobilities of individual molecules of E. coli beta-galactosidase provides insight into structural differences which underlie enzyme microheterogeneity (2008), Electrophoresis, 29, 4257-4269.
Organisms: Escherichia coli
Specific activity: electrophoretic mobility and catalytic activity of individual molecules of enzyme are reproducible for each molecule but different for individual molecules. There is no relationship between the observed activities and electrophoretic motilities
Subunits: electrophoretic mobility and catalytic activity of individual molecules of enzyme are reproducible for each molecule but different for individual molecules. The observed ranges in electrophoretic motility are similar for different experimental protocols. There is no relationship between the observed activities and electrophoretic motilities
Application: analysis (electrophoretic mobility and catalytic activity of individual molecules of enzyme are reproducible for each molecule but different for individual molecules. The observed ranges in electrophoretic motility are similar for different experimental protocols. There is no relationship between the observed activities and electrophoretic motilities)

Broekman, M.L.; Tierney, L.A.; Benn, C.; Chawla, P.; Cha, J.H.; Sena-Esteves, M. Mechanisms of distribution of mouse beta-galactosidase in the adult GM1-gangliosidosis brain (2009), Gene Ther., 16, 303-308.
Organisms: Mus musculus
Application: medicine (investigation of the pattern and mechanism of distribution of beta-galactosidase in the adult GM1-galgliosidosis mouse brain upon hippocampla injection of an adeno-associated viral vector encoding beta-galactosidase. Distribution in brain is by diffusion, by axonal transport within the neurons from the site of production, and by cerebrospinal fluid flow in the perivascular space of Virchow-Robin. Evidence of axonal transport of vector-encoded mRNA)

Ruiz-Ponte, C.; Cilia, V.; Lambert, C.; Nicolas, J.L. Roseobacter gallaeciensis sp. nov., a new marine bacterium isolated from rearings and collectors of the scallop Pecten maximus (1998), Int. J. Syst. Bacteriol., 48 Pt 2, 537-542.
Organisms: 
Organism: no activity in Phaeobacter gallaeciensis BS107 []

Lau, S.C.; Tsoi, M.M.; Li, X.; Plakhotnikova, I.; Wu, M.; Wong, P.K.; Qian, P.Y. Loktanella hongkongensis sp. nov., a novel member of the alpha-Proteobacteria originating from marine biofilms in Hong Kong waters (2004), Int. J. Syst. Evol. Microbiol., 54, 2281-2284.
Organisms: 
Organism: Limimaricola hongkongensis []

Lee, O.O.; Tsoi, M.M.; Li, X.; Wong, P.K.; Qian, P.Y. Thalassococcus halodurans gen. nov., sp. nov., a novel halotolerant member of the Roseobacter clade isolated from the marine sponge Halichondria panicea at Friday Harbor, USA (2007), Int. J. Syst. Evol. Microbiol., 57, 1919-1924.
Organisms: no activity in Thalassobius aestuarii, no activity in Thalassobius aestuarii JC2049, no activity in Thalassobius mediterraneus, no activity in Thalassobius mediterraneus XSM19, Thalassobius gelatinovorus, Thalassobius gelatinovorus IAM 12617, Thalassococcus halodurans, Thalassococcus halodurans UST050418-052
Protein: IAM 12617 [Thalassobius gelatinovorus, Thalassobius gelatinovorus IAM 12617]; UST050418-052 [Thalassococcus halodurans, Thalassococcus halodurans UST050418-052]

Halbmayr, E.; Mathiesen, G.; Nguyen, T.H.; Maischberger, T.; Peterbauer, C.K.; Eijsink, V.G.; Haltrich, D. High-level expression of recombinant beta-galactosidases in Lactobacillus plantarum and Lactobacillus sakei using a Sakacin P-based expression system (2008), J. Agric. Food Chem., 56, 4710-4719.
Organisms: Limosilactobacillus reuteri, Limosilactobacillus reuteri L103
Protein: DKZ22_02795;DKZ35_01950;NX099_04965 (Q19R71), Q19R72 (DKZ22_02795;DKZ35_01950;NX099_04965 (Q19R71): small subunit; Q19R72: large subunit) [Limosilactobacillus reuteri, Limosilactobacillus reuteri L103]
Substrates and products: 2-nitrophenyl beta-D-galactoside + H2O -> 2-nitrophenol + D-galactose [Limosilactobacillus reuteri, Limosilactobacillus reuteri L103]; lactose + H2O -> D-galactose + D-glucose [Limosilactobacillus reuteri, Limosilactobacillus reuteri L103]
KM: 12 mM for lactose (recombinant enzyme, pH 6.5, 30°C) [Limosilactobacillus reuteri]; 13 mM for lactose (native enzyme, pH 6.5, 30°C) [Limosilactobacillus reuteri]
pH optimum: 6.5-7.5 (substrate lactose) [Limosilactobacillus reuteri]; 7 (substrate 2-nitrophenyl-beta-D-galactoside) [Limosilactobacillus reuteri]
Temperature optimum: 50 °C (substrate 2-nitrophenyl-beta-D-galactoside) [Limosilactobacillus reuteri]; 55 °C (substrate lactose) [Limosilactobacillus reuteri]
Cloning: expression in Lactobacillus plantarum WCFS1 [Limosilactobacillus reuteri]
Application: synthesis (production of beta-galactosidase by expression of the genes encoding the large and the small subunit in Lactobacillus plantarum WCFS1. Cultivations yield about 23000 U of enzyme per l) [Limosilactobacillus reuteri]

Del Moral-Ramirez, E.; Dominguez-Ramirez, L.; Cruz-Guerrero, A.E.; Rodriguez-Serrano, G.M.; Garcia-Garibay, M.; Gomez-Ruiz, L.; Jimenez-Guzman, J. Role of lysine epsilon-amino groups of beta-lactoglobulin on its activating effect of Kluyveromyces lactis beta-galactosidase (2008), J. Agric. Food Chem., 56, 5859-5863.
Organisms: Kluyveromyces lactis
Activators (+): beta-Lactoglobulin (beta-lactoglobulin interacts with beta-galactosidase and increases the catalytic activity due to interaction of both proteins probably through the lysine epsilon-amino groups of beta-lactoglobulin)
Subunits: beta-lactoglobulin interacts with beta-galactosidase and increases the catalytic activity due to interaction of both proteins probably through the lysine epsilon-amino groups of beta-lactoglobulin

Dwevedi, A.; Kayastha, A.M. Stabilization of beta-galactosidase (from peas) by immobilization onto amberlite MB-150 beads and its application in lactose hydrolysis (2009), J. Agric. Food Chem., 57, 682-688.
Organisms: Pisum sativum
Substrates and products: lactose + H2O -> D-galactose + D-glucose
KM: 4.11 mM for lactose (enzyme immobilized on Amberlite MB-150 beads)
Application: food industry (enzyme immobilization onto Amberlite MB-150 beads greatly stabilizes the enzyme preparation, with no loss of activity for 12 months at room temperature. Immobilized enzyme hydrolyzes 64.5% and 69.2% of lactose present in milk and milk whey, respectively, within 10 h at room temperature. Enzyme has a reusability of 10 batchwise uses, with almost no loss in activity); nutrition (enzyme immobilization onto Amberlite MB-150 beads greatly stabilizes the enzyme preparation, with no loss of activity for 12 months at room temperature. Immobilized enzyme hydrolyzes 64.5% and 69.2% of lactose present in milk and milk whey, respectively, within 10 h at room temperature. Enzyme has a reusability of 10 batchwise uses, with almost no loss in activity)